Pathway figure: DAPA-mediated protection against MTX-induced hepatic injury
Paper: Cellular Anti-Apoptotic Effects of Dapagliflozin in Methotrexate-Induced Liver Toxicity: Bax/Bcl-2/Cyt-C/Cas-9/Cas-3 Signaling Pathway. Emine Sarman, et al. Int J Mol Sci. 2026 Mar;27(5). PMC12984853, F1
Possible Homo sapiens genes, matched automatically to the figure's text: TNF, BAX, BCL2

Caption: Proposed mechanism of DAPA-mediated protection against MTX-induced hepatic injury. MTX enhances ROS generation, which activates the NF-κB pathway and upregulates pro-inflammatory cytokines (TNF-α, IL-1β). The resulting inflammatory milieu promotes Bax activation and mitochondrial outer-membrane permeabilization, leading to Cyt-C release and apoptosome formation (Apaf-1/Cas-9/Cas-3), thereby triggering apoptosis. Concurrently, excessive ROS and cytokine signaling provoke ER stress, activating Cas-12 and further amplifying apoptotic signaling. DAPA attenuates these pathological processes by suppressing ROS generation, inhibiting NF-κB activation, and re-balancing Bax/Bcl-2 expression, thus limiting mitochondrial and ER-mediated apoptosis. Overall, DAPA mitigates oxidative, inflammatory, and apoptotic stress, preserving hepatic cellular integrity. MTX: Methotrexate, DAPA: Dapagliflozin, Apaf-1: Apoptotic peptidase activating factor 1, Cas-9: Caspase 9, Cas-3: Caspase 3, Cas-12: Caspase 12, Bax: Bcl-2-associated X protein, Bcl2: B-cell lymphoma 2, Cyt-C: Cytochrome C, ROS: reactive oxygen species, ER: endoplasmic reticulum, NF-κB: Nuclear factor NF-kappa-B, IL-1β: Interleukin 1 beta, TNF-α: Tumor necrosis factor alpha, VEGF: Vascular endothelial growth factor
